capivasertib
Homo sapiens, Comparative Toxicogenomics Database, MeSH C575618

Capivasertib results in decreased phosphorylation of protein:
- AKT1S1, RPS6 (PMID 26853465)

Capivasertib results in increased phosphorylation of protein:
- AKT1 (PMID 26853465)

Capivasertib results in increased expression of protein modified form:
- MAP1LC3B (PMID 26853465)

Capivasertib affects the expression of protein:
- SQSTM1 (PMID 26853465)

Capivasertib results in decreased expression of protein:
- SREBF1 (PMID 26853465)

Interactions in context:
- capivasertib affects the reaction [bafilomycin A1 results in increased expression of BNIP3 protein] (PMID 26853465)
- CA 074 methyl ester inhibits the reaction [[capivasertib co-treated with Chloroquine] results in increased activity of CASP3 protein] (PMID 26853465)
- [capivasertib co-treated with Chloroquine] results in increased activity of CASP3 protein (PMID 26853465)
- bafilomycin A1 promotes the reaction [capivasertib results in increased expression of MAP1LC3B protein modified form] (PMID 26853465)
- capivasertib inhibits the reaction [sodium arsenite results in increased expression of RPL18 mRNA] (PMID 37061066)
- capivasertib inhibits the reaction [sodium arsenite results in increased expression of RPL18 protein] (PMID 37061066)
- capivasertib inhibits the reaction [sodium arsenite results in increased expression of RPS21 mRNA] (PMID 37061066)
- capivasertib inhibits the reaction [sodium arsenite results in increased expression of RPS21 protein] (PMID 37061066)
- capivasertib inhibits the reaction [sodium arsenite results in increased expression of UBA52 mRNA] (PMID 37061066)
- capivasertib inhibits the reaction [sodium arsenite results in increased expression of UBA52 protein] (PMID 37061066)

Effects on cell and tissue processes:
- BID protein affects the reaction [[capivasertib co-treated with Chloroquine] results in increased cell death], in Urinary Bladder, Cell Line, Tumor (PMID 26853465)
- capivasertib affects the reaction [Chloroquine results in increased cell death], in Urinary Bladder, Cell Line, Tumor (PMID 26853465)
- [capivasertib co-treated with Chloroquine] results in increased cell death, in Urinary Bladder, Cell Line, Tumor (PMID 26853465)
- capivasertib inhibits the reaction [bafilomycin A1 results in increased cell death], in Urinary Bladder, Cell Line, Tumor (PMID 26853465)
- Cholesterol inhibits the reaction [[capivasertib co-treated with Chloroquine] results in increased cell death], in Urinary Bladder, Cell Line, Tumor (PMID 26853465)
- CTSB protein affects the reaction [[capivasertib co-treated with Chloroquine] results in increased cell death], in Urinary Bladder, Cell Line, Tumor (PMID 26853465)
- capivasertib results in decreased cellular metabolic process, in Epithelium, Cell Line, Tumor (PMID 28960945)
- [capivasertib co-treated with Chloroquine] results in decreased cholesterol biosynthetic process, in Urinary Bladder, Cell Line, Tumor (PMID 26853465)
- [capivasertib co-treated with Chloroquine] affects lysosome organization, in Urinary Bladder, Cell Line, Tumor (PMID 26853465)
- Cholesterol inhibits the reaction [[capivasertib co-treated with Chloroquine] affects lysosome organization], in Urinary Bladder, Cell Line, Tumor (PMID 26853465)
